a ganglioside GM3 (d18:1(4E)) + H2O = N-acetyl-alpha-neuraminosyl-(2->3)-beta-D-galactosyl-(1->4)-D-glucose + an N-acylsphing-4-enine
Rhea reaction RHEA:86911

Left side:
- a ganglioside GM3 (d18:1(4E)) [α-N-acetylneuraminosyl-(2→3)-β-D-galactosyl-(1→4)-β-D-glucosyl-(1↔1')-N-acylsphingosine(1−)]: CHEBI:60065; formula C42H72N2O21R, charge -1; SMILES *C(=O)N[C@@H](CO[C@@H]1O[C@H](CO)[C@@H](O[C@@H]2O[C@H](CO)[C@H](O)[C@H](O[C@]3(C(=O)[O-])C[C@H](O)[C@@H](NC(C)=O)[C@H]([C@H](O)[C@H](O)CO)O3)[C@H]2O)[C@H](O)[C@H]1O)[C@H](O)/C=C/CCCCCCCCCCCCC
- H2O [water]: CHEBI:15377; formula H2O, charge 0; SMILES O
Right side:
- N-acetyl-alpha-neuraminosyl-(2->3)-beta-D-galactosyl-(1->4)-D-glucose [α-N-acetylneuraminosyl-(2→3)-β-D-galactosyl-(1→4)-D-glucose(1−)]: CHEBI:156068; formula C23H38NO19, charge -1; SMILES CC(=O)N[C@H]1[C@H]([C@H](O)[C@H](O)CO)O[C@@](O[C@H]2[C@@H](O)[C@@H](CO)O[C@@H](O[C@H]3[C@H](O)[C@@H](O)C(O)O[C@@H]3CO)[C@@H]2O)(C(=O)[O-])C[C@@H]1O
- an N-acylsphing-4-enine [N-acylsphingosine]: CHEBI:52639; formula C19H36NO3R, charge 0; SMILES [1*]C(=O)N[C@@H](CO)[C@H](O)/C=C/CCCCCCCCCCCCC
Reaction SMILES (left to right): *C(=O)N[C@@H](CO[C@@H]1O[C@H](CO)[C@@H](O[C@@H]2O[C@H](CO)[C@H](O)[C@H](O[C@]3(C(=O)[O-])C[C@H](O)[C@@H](NC(C)=O)[C@H]([C@H](O)[C@H](O)CO)O3)[C@H]2O)[C@H](O)[C@H]1O)[C@H](O)/C=C/CCCCCCCCCCCCC.[H]O[H]>>[H][C@@]1([C@H](O)[C@H](O)CO)O[C@@](O[C@H]2[C@@H](O)[C@@H](CO)O[C@@H](O[C@H]3[C@H](O)[C@@H](O)C(O)O[C@@H]3CO)[C@@H]2O)(C(=O)[O-])C[C@H](O)[C@H]1NC(C)=O.[1*]C(=O)N[C@@H](CO)[C@H](O)/C=C/CCCCCCCCCCCCC
Status: approved, chemically balanced.
Specific form of: a ganglioside GM3 + H2O = N-acetyl-alpha-neuraminosyl-(2->3)-beta-D-galactosyl-(1->4)-D-glucose + an N-acyl-sphingoid base (RHEA:65540)

Literature: PMID:28179425
